Protein complexes predicted from mass spectrometry experiments, hu.MAP 3.0, confidence level 4 of 6 (1 is the highest)
Organism: Homo sapiens
Each line gives the genes, then the name.

EFCAB14, LGALS1, ACE, CR2, ENPP1, CD68, CD276, MEGF9, NAGPA -> Complex 09169.1
FAM217B, SNX12 -> Complex 09170.1
CLDN7, EPCAM, NDUFAF6 -> Complex 09171.1
VWC2L, ERI3, ARHGAP22, SPX -> Complex 09172.1
ZNRD2, GMDS, TNK1, DUSP5, DNMBP, BBS10, SH3RF2, TANC1, PIF1, PLEK2, SMARCAL1 -> Complex 09173.1
PLEKHG5, GNB3, GNG2, GNGT1, GNA12 -> Complex 09174.1
NDUFB8, PRRT2, TRMT2B -> Complex 09175.1
PEPD, CD40, COG7, ATP7A, COG2, PKN1, COG1, COG3, COG8, COG4, COG5, COG6 -> Complex 09176.1
CD48, NXPH1, SP3, GPR107 -> Complex 09177.1
DPH7, TEKT2 -> Complex 09178.1
OGA, DEPDC5, NPRL3, SAMTOR, NPRL2, ITFG2 -> Complex 09179.1
RHOC, C1orf198, DAAM1 -> Complex 09180.1
EPB41L1, VANGL2, SCML1 -> Complex 09181.1
TFAM, ZNF672, CDC42BPA, ZNF57, KCTD17, DTD1, FAM89A, NLRP1, THAP9, ZNF358, POLK, NARF, ZMYND8 -> Complex 09182.1
PCDHB2, PCDHB14, PCDHGB7, PCDHGB6, PCDHGB2, PCDHGA10, PCDHA9, PCDHA11 -> Complex 09183.1
FXR1, RSPO1, NCBP3, THOC7, ALKBH5, CCDC9B, ALYREF, THOC6, C19orf47, THOC1, THOC3, FYTTD1, POLDIP3, CHTOP -> Complex 09184.1
GNAZ, GNGT1, GNA12 -> Complex 09185.1
MKRN3, PABPC1L, APOBEC3F, GSPT2, PUM2, LARP4B, PAIP2, MKRN2, PAIP1, MKRN1 -> Complex 09186.1
HSPB6, HSPB1, HSPB2 -> Complex 09188.1
ATP1B1, SLC25A4, ATP1A3, PFKL, RAB25, DTWD2, NDRG3 -> Complex 09189.1
CYP26A1, KCNS3, KCNQ5, SUCO, TAOK2 -> Complex 09190.1
KLHL33, PEX7, TXNDC9, PDCD5, PFDN1, TCP1, CCT6A, CCT5, CCT3, CCT8, CCT4, TUBA1B, IGBP1, CCT2, CSTF1, PDCL, DCAF12, RFWD3, WDR86, TRIM74, KLHDC8A, FBXW8, CCT6B, PEX13, SLC35C1, DCAF5, DNAAF10, CCT7, MLST8, DCAF13, DTL, TUBD1 -> Complex 09191.1
FZD7, LAMP1, FZD2, ADGRG6 -> Complex 09192.1
RGPD3, VAV2, SHC2, RASL10B, SDR39U1 -> Complex 09193.1
RBM5, CCAR1 -> Complex 09194.1
PTP4A2, CNNM1, ARL15 -> Complex 09195.1
DHX37, FSAF1, UTP14A -> Complex 09196.1
IL2RA, ASPH, STEAP3, MCU, SMDT1, MCUB -> Complex 09197.1
SMARCA1, MAGEA3, MAGEA6, BPTF, BACC1, HMGXB4 -> Complex 09198.1
MSH2, SUCLG2 -> Complex 09199.1
ANK3, MAPK8IP2 -> Complex 09200.1
SEC24B, C8G, TRPC5 -> Complex 09201.1
USP2, NPSR1, CAPN12, IL38, OTUB2 -> Complex 09202.1
DDR1, TMEM200A, BET1L, PCDHGA6, FHOD1 -> Complex 09203.1
ANKMY2, AGO4, TRPV5 -> Complex 09204.1
HTRA2, CXCL1, TRAF2, TRAF1, BIRC3, IKBKE, TANK, DIABLO -> Complex 09205.1
PAPSS1, PAPSS2, C8B -> Complex 09206.1
MTHFD2, SRP9, HENMT1, HDHD3, MTHFD2L -> Complex 09207.1
IDO2, ZNF410, KLF12 -> Complex 09208.1
TRAF3IP2, EDRF1, DNAJB3P -> Complex 09209.1
